ADP-ribosylation factor-binding protein GGA
KEGG ortholog K12404
Symbol: GGA

[Pathways]
* Lysosome (map04142)

[Functional classification]
* KEGG Orthology (KO) > Brite Hierarchies > Protein families: genetic information processing > Membrane trafficking
* Membrane trafficking > Endosome - Golgi transport > Others > GGA

[Genes in model organisms]
* Homo sapiens (human): GGA2, GGA3, GGA1
* Mus musculus (house mouse): Gga1, Gga3, Gga2
* Drosophila melanogaster (fruit fly): Gga
* Caenorhabditis elegans (nematode): apt-9
* Saccharomyces cerevisiae (budding yeast): GGA1, GGA2
* Rattus norvegicus (rat): Gga2, Gga1, Gga3
* Danio rerio (zebrafish): gga3b, gga3a, gga1
* Schizosaccharomyces pombe (fission yeast): gga22

[Cross-references]
* TC: 9.B.278.1.2 9.B.278.1.3

[References]
* Puertollano R et al. The GGAs promote ARF-dependent recruitment of clathrin to the TGN. Cell 105:93-102 (2001) doi:10.1016/S0092-8674(01)00299-9
